Organism: Homo sapiens

Steps in order:

1. CSGALNACTs transfer GalNAc to CS linker glycan
Chondroitin sulfate N-acetylgalactosaminyltransferases 1 and 2 (CSGALNACT1 and 2) (Uyama et al. 2002, Gotoh et al. 2002) transfer N-acetylgalactosamine (GalNAc) from UDP-GalNAc to the glucuronate (GlcA) residue of the linker sequence. This first addition to the linker determines this GAG to be chondroitin. Chondroitin is comprised of the repeating disaccharide unit GalNAc-GlcA. Mutations in CSGALNACT1 can lead to mild skeletal dysplasia (SDJLABA, MIM:618870; Vodopiutz et al., 2017).
Inputs: GlcA-Gal-Gal-Xyl-CS proteins + UDP-GalNAc
Outputs: chondroitin(1)-core proteins + H+ + UDP
Compartment: Golgi lumen
Enzyme or catalyst: CSGALNACT [Golgi membrane], glucuronosyl-N-acetylgalactosaminyl-proteoglycan 4-beta-N-acetylgalactosaminyltransferase activity (EC 2.4.1.175)
Where:
  GlcA-Gal-Gal-Xyl-CS proteins = any of GlcA-Gal-Gal-Xyl-BCAN, GlcA-Gal-Gal-Xyl-BGN, GlcA-Gal-Gal-Xyl-CSPG4, GlcA-Gal-Gal-Xyl-CSPG5, GlcA-Gal-Gal-Xyl-DCN, GlcA-Gal-Gal-Xyl-NCAN, GlcA-Gal-Gal-Xyl-VCAN
  GlcA-Gal-Gal-Xyl-BCAN: with O-xylosyl-L-serine
  GlcA-Gal-Gal-Xyl-BGN: with O-xylosyl-L-serine
  GlcA-Gal-Gal-Xyl-CSPG4: with O-xylosyl-L-serine
  GlcA-Gal-Gal-Xyl-CSPG5: with O-xylosyl-L-serine
  GlcA-Gal-Gal-Xyl-DCN: with O-xylosyl-L-serine
  GlcA-Gal-Gal-Xyl-NCAN: with O-xylosyl-L-serine
  GlcA-Gal-Gal-Xyl-VCAN: with O-xylosyl-L-serine
  UDP-GalNAc = UDP-N-acetyl-D-galactosamine(2-)
  chondroitin(1)-core proteins = any of chondroitin(1)-BCAN, chondroitin(1)-BGN, chondroitin(1)-CSPG4, chondroitin(1)-CSPG5, chondroitin(1)-DCN, _NCAN, chondroitin(1)-VCAN
  chondroitin(1)-BCAN: with O-xylosyl-L-serine
  chondroitin(1)-BGN: with O-xylosyl-L-serine
  chondroitin(1)-CSPG4: with O-xylosyl-L-serine
  chondroitin(1)-CSPG5: with O-xylosyl-L-serine
  chondroitin(1)-DCN: with O-xylosyl-L-serine
  _NCAN: with O-xylosyl-L-serine
  chondroitin(1)-VCAN: with O-xylosyl-L-serine
  CSGALNACT = any of CSGALNACT1, CSGALNACT2
PMID: 12163485, 27599773, 11788602
Follows, from another pathway: SLC35A2 exchanges UDP-Gal, UDP-GalNAc for UMP; B3GAT dimers transfer GlcA to tetrasaccharide linker
Next: step 2

2. A glucuronate moiety is added to chondroitin
The chondroitin polymerase complex transfers one GlcA moiety from UDP-GlcA to the CS chain. It consists of a heterodimer of CHSY1 or CHSY3 with CHPF2 or CHPF (Dutta et al., 2025; see also the review by Mikami & Kitagawa, 2013). They possess both beta-1,3-glucuronic acid and beta-1,4-N-acetylgalactosamine transferase activity (Kitagawa et al. 2001, Yada et al. 2003, Yada et al. 2003b). Defects in CHSY1 cause Temtamy preaxial brachydactyly syndrome (TPBS) (MIM:605282) (Tian et al. 2010, Li et al. 2010).
Inputs: UDP-GlcA + chondroitin(1)-core proteins
Outputs: H+ + chondroitin(2)-core proteins + UDP
Compartment: Golgi lumen
Enzyme or catalyst: Chondroitin polymerase complex [Golgi membrane], N-acetylgalactosaminyl-proteoglycan 3-beta-glucuronosyltransferase activity (EC 2.4.1.226)
Where:
  UDP-GlcA = UDP-alpha-D-glucuronate(3-)
  chondroitin(2)-core proteins = any of chondroitin(2)-BCAN, chondroitin(2)-BGN, chondroitin(2)-CSPG4, chondroitin(2)-CSPG5, chondroitin(2)-DCN, _NCAN, chondroitin(2)-VCAN
  chondroitin(2)-BCAN: with O-xylosyl-L-serine
  chondroitin(2)-BGN: with O-xylosyl-L-serine
  chondroitin(2)-CSPG4: with O-xylosyl-L-serine
  chondroitin(2)-CSPG5: with O-xylosyl-L-serine
  chondroitin(2)-DCN: with O-xylosyl-L-serine
  chondroitin(2)-VCAN: with O-xylosyl-L-serine
  Chondroitin polymerase complex = complex of CHSY1,CHSY3, CHPF,CHPF2
  CHSY1,CHSY3 = any of CHSY1, CHSY3
  CHPF,CHPF2 = any of CHPF, CHPF2
PMID: 12145278, 11514575, 18316376, 12761225, 21129727, 23774590, 12907687, 21129728
Next: step 4, step 3

3. GalNAc is added to chondroitin
The chondroitin polymerase complex transfers one GalNAc moiety from UDP-GalNAc to the CS chain. It consists of a heterodimer of CHSY1 or CHSY3 with CHPF2 or CHPF (Dutta et al., 2025; see also the review by Mikami & Kitagawa, 2013). They possess both beta-1,3-glucuronic acid and beta-1,4-N-acetylgalactosamine transferase activity (Kitagawa et al. 2001, Yada et al. 2003, Yada et al. 2003b). Defects in CHSY1 cause Temtamy preaxial brachydactyly syndrome (TPBS) (MIM:605282) (Tian et al. 2010, Li et al. 2010).
Inputs: UDP-GalNAc + chondroitin(2)-core proteins
Outputs: chondroitin(3)-core proteins + H+ + UDP
Compartment: Golgi lumen
Enzyme or catalyst: Chondroitin polymerase complex [Golgi membrane], glucuronosyl-N-acetylgalactosaminyl-proteoglycan 4-beta-N-acetylgalactosaminyltransferase activity (EC 2.4.1.175)
Where:
  chondroitin(3)-core proteins = any of chondroitin(3)-BCAN, chondroitin(3)-BGN, chondroitin(3)-CSPG4, chondroitin(3)-CSPG5, chondroitin(3)-DCN, _NCAN, chondroitin(3)-VCAN
  chondroitin(3)-BCAN: with O-xylosyl-L-serine
  chondroitin(3)-BGN: with O-xylosyl-L-serine
  chondroitin(3)-CSPG4: with O-xylosyl-L-serine
  chondroitin(3)-CSPG5: with O-xylosyl-L-serine
  chondroitin(3)-DCN: with O-xylosyl-L-serine
  chondroitin(3)-VCAN: with O-xylosyl-L-serine
PMID: 11514575, 12761225, 21129727, 23774590, 12907687, 21129728
Follows, from another pathway: SLC35A2 exchanges UDP-Gal, UDP-GalNAc for UMP
Next: step 5, step 7

4. GalNAc is added to chondroitin
Chondroitin sulfate N-acetylgalactosaminyltransferases 1 and 2 (CSGALNACT1 and 2) (Uyama et al. 2002, Gotoh et al. 2002) transfer N-acetylgalactosamine (GalNAc) from UDP-GalNAc to the terminal glucuronate (GlcA) residue of the CS chain. CSGALNACTs may also regulate CS chain length (reviewed in Mikami & Kitagawa, 2013). Mutations in CSGALNACT1 can lead to mild skeletal dysplasia (SDJLABA, MIM:618870; Vodopiutz et al., 2017).
Inputs: UDP-GalNAc + chondroitin(2)-core proteins
Outputs: chondroitin(3)-core proteins + H+ + UDP
Compartment: Golgi lumen
Enzyme or catalyst: CSGALNACT [Golgi membrane], glucuronosyl-N-acetylgalactosaminyl-proteoglycan 4-beta-N-acetylgalactosaminyltransferase activity (EC 2.4.1.175)
PMID: 12163485, 27599773, 23774590, 11788602
Follows, from another pathway: SLC35A2 exchanges UDP-Gal, UDP-GalNAc for UMP
Next: step 5, step 7

5. CHST11,12,13,9 transfer sulfate to (4-)GalNAc
Carbohydrate sulfotransferase 11, 12 and 13 (CHST11, 12 and 13, aka C4ST-1, -2 and -3), as well as CHST9, catalyse the transfer of sulfate from PAPS to position 4 of the N-acetylgalactosamine (GalNAc) residue of the chondroitin chain on chondroitin sulfate proteoglycans (CSPG, Kang et al. 2001, Okuda et al. 2000, Hiraoka et al. 2000, Kang et al. 2002 respectively). It is unclear if CHST9, 12, 13 contribute much to this activity in vivo. Mutations in CHST11 can cause bilateral symmetric skeletal defects (OCBMD, MIM:618167; Shabbir et al., 2018).
Inputs: chondroitin(3)-core proteins + PAPS
Outputs: H+ + PAP + C4S-PG
Compartment: Golgi lumen
Enzyme or catalyst: CHST9,11,12,13 [Golgi membrane], chondroitin 4-sulfotransferase activity (EC 2.8.2.5)
Where:
  PAPS = 3'-phosphonato-5'-adenylyl sulfate(4-)
  PAP = adenosine 3',5'-bismonophosphate(4-)
  C4S-PG = any of C4S-BCAN, C4S-BGN, C4S-CSPG4, C4S-CSPG5, C4S-DCN, _NCAN, C4S-VCAN
  C4S-BCAN: with O-xylosyl-L-serine
  C4S-BGN: with O-xylosyl-L-serine
  C4S-CSPG4: with O-xylosyl-L-serine
  C4S-CSPG5: with O-xylosyl-L-serine
  C4S-DCN: with O-xylosyl-L-serine
  C4S-VCAN: with O-xylosyl-L-serine
  CHST9,11,12,13 = any of CHST11, CHST12, CHST13, CHST9-2
PMID: 11139592, 11056388, 12080076, 10781601, 29514872
Follows, from another pathway: SLC35B2,3 exchange cytosolic PAPS with Golgi PAP
Next: step 9, step 6
Leads on, in another pathway, to: DSE converts GlcA to IdoA

6. CHST15 transfers sulfate to (6-)GalNAc-4-sulfate
Carbohydrate sulfotransferase 15 (CHST15) catalyses the transfer of one or more sulfate ions from PAPS to the C-6 hydroxyl group of the GalNAc 4-sulfate residue of chondroitin 4-sulfate (C4S) (Ohtake et al. 2003).
Inputs: C4S-PG + PAPS
Outputs: CSE-PG + H+ + PAP
Compartment: Golgi lumen
Enzyme or catalyst: CHST15 [Golgi membrane], N-acetylgalactosamine 4-sulfate 6-O-sulfotransferase activity (EC 2.8.2.33)
Where:
  CSE-PG = any of CSE-BCAN, CSE-BGN, CSE-CSPG4, CSE-CSPG5, CSE-DCN, _NCAN, CSE-VCAN
  CSE-BCAN: with O-xylosyl-L-serine
  CSE-BGN: with O-xylosyl-L-serine
  CSE-CSPG4: with O-xylosyl-L-serine
  CSE-CSPG5: with O-xylosyl-L-serine
  CSE-DCN: with O-xylosyl-L-serine
  CSE-VCAN: with O-xylosyl-L-serine
PMID: 12874280
Follows, from another pathway: SLC35B2,3 exchange cytosolic PAPS with Golgi PAP
Next: step 9

7. Chondroitin can be sulfated on position 6 of GalNAc by CHST3,7
Carbohydrate sulfotransferase 3 (CHST3 also known as C6ST-1) catalyzes the transfer of sulfate (SO4(2-)) from PAPS to position 6 of the N-acetylgalactosamine (GalNAc) residue of chondroitin-containing proteins resulting in chondroitin sulfate (C6S-PG), a major component of cartilage. CHST7 (also known as C6ST-1) may also contribute to this activity. Defects in CHST3 result in undersulfated CS, weakening cartilage structures and causing spondyloepiphyseal dysplasia with congenital joint dislocations (SEDC-JD; MIM:143095). Mutations causing SEDC-JD include R304Q, L259P, R222W, L307P, Y201*, E372K and L286P (Thiele et al. 2004, Hermanns et al. 2008, Unger et al. 2010, van Roij et al. 2008).
Inputs: chondroitin(3)-core proteins + PAPS
Outputs: H+ + C6S-PG + PAP
Compartment: Golgi lumen
Enzyme or catalyst: CHST3,7 [Golgi membrane], chondroitin 6-sulfotransferase activity (EC 2.8.2.17)
Where:
  C6S-PG = any of C6S-BCAN, C6S-BGN, C6S-CSPG4, C6S-CSPG5, C6S-DCN, _NCAN, C6S-VCAN
  C6S-BCAN: with O-xylosyl-L-serine
  C6S-BGN: with O-xylosyl-L-serine
  C6S-CSPG4: with O-xylosyl-L-serine
  C6S-CSPG5: with O-xylosyl-L-serine
  C6S-DCN: with O-xylosyl-L-serine
  C6S-VCAN: with O-xylosyl-L-serine
  CHST3,7 = any of CHST3, CHST7
PMID: 10781596, 9883891
Follows, from another pathway: SLC35B2,3 exchange cytosolic PAPS with Golgi PAP
Next: step 9, step 8

8. UST transfers sulfate to (2-)GlcA-GalNAc-6-sulfate
Uronyl 2-sulfotransferase (UST) occasionally sulfates GlcA in the C-2 position (bound to 6‑O‑sulfated GalNAc moieties) in chondroitin sulfate (CS) chains of CS proteoglycans. The main activity of UST is toward iduronyl residues in dermatan sulfate (CSPG, Kobayashi et al., 1999; Xu et al., 2007).
Inputs: C6S-PG + PAPS
Outputs: C2S6S-PG + H+ + PAP
Compartment: Golgi lumen
Enzyme or catalyst: UST [Golgi membrane], chondroitin 2-sulfotransferase activity
Where:
  C2S6S-PG = any of C2S6S-BCAN, C2S6S-BGN, C2S6S-CSPG4, C2S6S-CSPG5, C2S6S-DCN, _NCAN, C2S6S-VCAN
  C2S6S-BCAN: with O-xylosyl-L-serine
  C2S6S-BGN: with O-xylosyl-L-serine
  C2S6S-CSPG4: with O-xylosyl-L-serine
  C2S6S-CSPG5: with O-xylosyl-L-serine
  C2S6S-DCN: with O-xylosyl-L-serine
  C2S6S-VCAN: with O-xylosyl-L-serine
PMID: 10187838, 17227754
Next: step 9

9. CSPG is secreted
Once chondroitin sulfate proteoglycans (CSPGs) are formed (can be either C4S-PG, C6S-PG or CSE-PG), they are secreted out into the extracellular matrix (ECM) via the trans-golgi network (Fransson et al. 2000).
Inputs: CSPGs [Golgi lumen]
Outputs: CSPGs [extracellular region]
Where:
  CSPGs = any of C4S-PG, C6S-PG, CSE-PG, C2S6S-PG
PMID: 10963998
Leads on, in another pathway, to: DSPG and CSPG translocate to the lysosome for degradation

Genes (21): BCAN, BGN, CHPF, CHPF2, CHST11, CHST12, CHST13, CHST15, CHST3, CHST7, CHST9, CHSY1, CHSY3, CSGALNACT1, CSGALNACT2, CSPG4, CSPG5, DCN, NCAN, UST, VCAN

Name of the pathway: CS-GAG biosynthesis
Reactome R-HSA-2022870; GO: chondroitin sulfate proteoglycan biosynthetic process (GO:0050650)

Part of: Chondroitin sulfate/dermatan sulfate metabolism

Chondroitin sulfate (CS) glycosaminoglycan chains consist of N-acetylgalactosamine (GalNAc) residues alternating in glycosidic linkages with glucuronic acid (GlcA). They are bound to the tetrasaccharide linker moiety of core proteins like aggrecan, versican, or decorin. GalNAc residues are sulfated to varying degrees on 4- and/or 6- positions. The steps below describe the biosynthesis of a simple CS chain on a set of possible core proteins (reviewed in Pavao et al. 2006; Silbert & Sugumaran 2002; Mikami & Kitagawa, 2013; Nowicka & Gręda, 2019).
PMID: 31885391, 17239764, 12512856, 23774590